Organism: Homo sapiens
Category: Metabolite Pathway / Metabolic

Description:
Fentanyl is an opioid that is injected intravenously or intramuscularly where it travels through the blood to the liver. Fentanyl is 80-85% bound to plasma proteins. It is transported into the liver via P-glycoprotein. In the endoplasmic reticulum of a hepatocyte in the liver, 99% of fentanyl is metabolized into norfentanyl via the enzyme Cytochrome P450 3A4. Fentanyl is also predicted by biotransformer to be metabolized into Despropionylfentanyl with the enzyme Cytochrome P450 1A2. It is also predicted by biotransformer to be metabolized into Hydroxyfentanyl by Cytochrome P450 1A2 and that is metabolized into Hydroxynorfentanyl by Cytochrome P450 1A2. All of these metabolites are transported into the blood or the bile by P-glycoprotein. They then travel through the blood to the kidneys through bile to the intestines. 75% is excreted in the urine and 9% is excreted fecally. >7% is excreted as unchanged fentanyl in the urine while >1% is unchanged in the feces.

Proteins:
Cytochrome P450 1A2 (CYP1A2, P05177); Cytochrome P450 3A4 (CYP3A4, P08684)

Genes in the diagram:
ABCB1

Compounds and other labels in the diagram:
Fentanyl; Hydrogen Ion; NADP; NADPH; Oxygen; Water

References:
PMID 29126136, PMID 2575218, PMID 3755823, PMID 3462722, PMID 11181494, PMID 3460094, PMID 3267210

Pathway: Fentanyl Metabolism (SMP0125222)